Organism: Saccharomyces cerevisiae S288C
Source: Saccharomyces Genome Database

Activated targets (1):
- BIK1 (YCL029C), Bik1p: Western blot, mitotic cell cycle

Regulator: MIH1
Regulator gene: YMR036C, putative tyrosine protein phosphatase MIH1
